plastochromanol 8
Mus musculus, Comparative Toxicogenomics Database, MeSH C013649

Plastochromanol 8 results in increased expression of mRNA:
- Birc3, Il10, Pak5, Rnf7 (PMID 23941772)

Plastochromanol 8 results in increased expression of protein:
- Bag3, Rnf7, Tsc22d3 (PMID 23941772)

Plastochromanol 8 results in decreased expression of mRNA:
- Birc5, Ltbr (PMID 23941772)

Plastochromanol 8 results in decreased expression of protein:
- Bak1 (PMID 23941772)

Effects on cell and tissue processes:
- plastochromanol 8 results in increased apoptotic process, in Skin, Cell Line, Tumor (PMID 10203554)
- plastochromanol 8 affects cell cycle, in Skin, Cell Line, Tumor (PMID 10203554)
- plastochromanol 8 results in decreased cell population proliferation, in Skin, Cell Line, Tumor (PMID 10203554)
- plastochromanol 8 results in decreased cell population proliferation, in HL-60 Cells (PMID 10203554)
- plastochromanol 8 results in decreased cell population proliferation, in Breast, Cell Line, Tumor (PMID 10203554)
- plastochromanol 8 results in increased negative regulation of apoptotic process, in Jejunum (PMID 23941772)
- plastochromanol 8 results in increased negative regulation of cell population proliferation, in Melanocytes, Cell Line, Tumor (PMID 9164984)
- plastochromanol 8 results in decreased positive regulation of apoptotic process, in Jejunum (PMID 23941772)
